MNXR171503: apo-triglucosyl-salmochelin esterase

Reaction: H(+) + [N-(C-5-[deoxy-beta-D-glucosyl]-2,3-dihydroxybenzoyl)-L-serine]3 = triglucosyl-enterobactin + H2O
Mass and charge balanced.
Compounds:
- H(+) (MNXM1; mnx:PROTON), H, charge 1, SMILES [H+]
- [N-(C-5-[deoxy-beta-D-glucosyl]-2,3-dihydroxybenzoyl)-L-serine]3 (MNXM746934; chebi:143021), C48H58N3O31, charge -1, SMILES O=C(N[C@@H](COC(=O)[C@H](COC(=O)[C@H](CO)NC(=O)C1=C(O)C(O)=CC([C@@H]2O[C@H](CO)[C@@H](O)[C@H](O)[C@H]2O)=C1)NC(=O)C1=C(O)C(O)=CC([C@@H]2O[C@H](CO)[C@@H](O)[C@H](O)[C@H]2O)=C1)C(=O)[O-])C1=C(O)C(O)=CC([C@@H]2O[C@H](CO)[C@@H](O)[C@H](O)[C@H]2O)=C1
- triglucosyl-enterobactin (MNXM746918; chebi:142960), C48H57N3O30, charge 0, SMILES O=C(N[C@H]1COC(=O)[C@@H](NC(=O)C2=CC([C@@H]3O[C@H](CO)[C@@H](O)[C@H](O)[C@H]3O)=CC(O)=C2O)COC(=O)[C@@H](NC(=O)C2=C(O)C(O)=CC([C@@H]3O[C@H](CO)[C@@H](O)[C@H](O)[C@H]3O)=C2)COC1=O)C1=CC([C@@H]2O[C@H](CO)[C@@H](O)[C@H](O)[C@H]2O)=CC(O)=C1O
- H2O (WATER; mnx:WATER), H2O, charge 0, SMILES [H]O[H]
EC numbers: 3.1.1.107 (apo-salmochelin esterase)

The same reaction in each source database:
- KEGG R12474 (apo-triglucosyl-salmochelin esterase): Triglucosyl-enterobactin + H2O <=> Triglucosyl-(2,3-dihydroxybenzoylserine)3
- MetaCyc RXN-20014: triglucosyl-enterobactin + H2O => triglucosyl-(2,3-dihydroxybenzoylserine)3 + H+
- Rhea 60420: triglucosyl-enterobactin + H2O = [N-(C-5-[deoxy-beta-D-glucosyl]-2,3-dihydroxybenzoyl)-L-serine]3 + H(+)
